Automatic matches of the figure's words to Homo sapiens gene names (unchecked): GRB10, RHEB, MTOR, RICTOR, ULK1, EIF4E, PTEN, MYC

Caption: (A) The TORC1-TORC2 network and key feedback mechanisms. The mTOR serine-threonine kinase forms two multi-protein complexes whose defining subunits are raptor (TORC1) and rictor (TORC2). TORC2 activity is stimulated by association with ribosomes and by growth factors through a poorly defined mechanism, which may involve PI3K. TORC2 promotes stability and activity of AKT and other kinases including serum- and glucocorticoid-induced kinases (SGKs) and protein kinase C (PKC). TORC1 is a signal integrator whose activity is tuned by diverse inputs. Growth factors, energy sensors and cellular stress converge at the level of the TSC complex (TSC1/TSC2/TBC1D7), a negative regulator of TORC1 with GAP activity towards the Rheb GTPase. Amino acids regulate TORC1 through the Ragulator and GATOR complexes. TORC1 promotes anabolic programs through many substrates, of which three classes are shown: S6 kinases, eukaryotic initiation factor-4E (eIF4E)-binding proteins (4E-BPs), and autophagy regulators (ULK1, etc.). TORC1 activity exerts feedback control on growth factor signaling. One canonical feedback pathway is initiated by S6 kinase-1 (S6K1), a TORC1 substrate, which phosphorylates adaptor proteins of the insulin receptor substrate (IRS) family to attenuate growth factor receptor signaling to PI3K and RAS. In parallel, TORC1 suppresses growth factor receptor signaling by phosphorylating the GRB10 adaptor protein. AKT activity triggers a feedback mechanism that suppresses growth factor receptor expression and signaling. Through phosphorylation and inactivation of Forkhead Box Subgroup O (FOXO) transcription factors, active AKT reduces the transcription of FOXO target genes including several growth factor receptors. (B) Redundancy and feedback between the RAS-RAF-MEK-ERK and PI3K/AKT/mTOR signaling networks. ERK and downstream kinase RSK can compensate for AKT in the activation of TORC1 via inhibitory TSC phosphorylation; GSK3 and AMPK phosphorylation of TSC2 increase its ability to suppress TORC1 activity. MNK kinases phosphorylate eIF4E to provide a distinct signal to increase cap-dependent translation. ERK and mTOR independently promote accumulation of MYC oncoproteins. Mutual feedback inhibition is a feature of the two pathways: MEK activity suppresses PI3K signaling by promoting PTEN membrane localization, while TORC1 activity suppresses RAS activation through mechanisms shown in .
Paper: PI3K and Cancer: Lessons, Challenges and Opportunities. David A. Fruman, et al. Nat Rev Drug Discov. ;13(2):140-156. PMC3994981, Figure 2
Pathway figure: PI3K and Cancer: Lessons, Challenges and Opportunities
